1-(9Z-octadecenoyl)-2-(9Z,12Z-octadecadienoyl)-sn-glycero-3-phosphoserine (cpd25187) in ModelSEED biochemistry

formula C42H75NO10P, charge -1, mass 785.0; SMILES CCCCC/C=C\C/C=C\CCCCCCCC(=O)O[C@H](COC(=O)CCCCCCC/C=C\CCCCCCCC)COP(=O)([O-])OC[C@H]([NH3+])C(=O)[O-]; InChIKey MWONMGIZXLAUBR-QUBHBNJHSA-M

Synonyms: 1-(9Z)-octadecenoyl-2-(9Z,12Z)-octadienoyl-sn-glycero-3-phospho-L-serine(1-); 1-(9Z-octadecenoyl)-2-(9Z,12Z-octadienoyl)-sn-glycero-3-phospho-L-serine; 1-18:1-2-18:2-phosphatidylserine; 1-C18:1(omega-9)-2-C18:2(omega-6)-phosphatidylserine(1-); 18:1-18:2-PS; phosphatidyl-L-serine (1-18:1-2-18:2)

MetaCyc CPD-8338; ChEBI 74892

Formed in:
- H2O [inside] + ATP [inside] + 1-(9Z-octadecenoyl)-2-(9Z,12Z-octadecadienoyl)-sn-glycero-3-phosphoserine [inside] => ADP [inside] + Phosphate [inside] + H+ [inside] + 1-(9Z-octadecenoyl)-2-(9Z,12Z-octadecadienoyl)-sn-glycero-3-phosphoserine [outside] (rxn18275, EC 3.6.3.1)
- L-Serine + 1-(9Z-octadecenoyl)-2-(9Z,12Z-octadecadienoyl)-sn-glycero-3-phosphoethanolamine <=> Aminoethanol + 1-(9Z-octadecenoyl)-2-(9Z,12Z-octadecadienoyl)-sn-glycero-3-phosphoserine (rxn23684, EC 2.7.8.29)
- Linoleoyl-CoA + 1-(9Z-octadecenoyl)-sn-glycero-3-phospho-L-serine <=> CoA + 1-(9Z-octadecenoyl)-2-(9Z,12Z-octadecadienoyl)-sn-glycero-3-phosphoserine (rxn50640)
Consumed in:
- H+ + 1-(9Z-octadecenoyl)-2-(9Z,12Z-octadecadienoyl)-sn-glycero-3-phosphoserine => CO2 + 1-(9Z-octadecenoyl)-2-(9Z,12Z-octadecadienoyl)-sn-glycero-3-phosphoethanolamine (rxn36967, EC 4.1.1.65)